AHCY (Homo sapiens): relations recorded in Comparative Toxicogenomics Database
This database curates links between chemicals and genes. Its gene-to-gene pairs are inferred by rule, often only because both genes are linked to the same chemical, so the cited papers may not show a direct effect.

AHCY changes the state of BID [PMID 18487201, 25888188]; CASP3 [PMID 18487201, 29250709, 31885769]; CCL5 [PMID 16225753, 18487201]; CCNA1 [PMID 17698632, 18487201]; CXCL8 [PMID 16715183, 18487201]; H3-4 [PMID 17698632, 18487201]; H4C1 [PMID 17698632, 18487201]; H4C11 [PMID 17698632, 18487201]; H4C12 [PMID 17698632, 18487201]; H4C13 [PMID 17698632, 18487201]; H4C14 [PMID 17698632, 18487201]; H4C15 [PMID 17698632, 18487201]; H4C16 [PMID 17698632, 18487201]; H4C2 [PMID 17698632, 18487201]; H4C3 [PMID 17698632, 18487201]; H4C4 [PMID 17698632, 18487201]; H4C5 [PMID 17698632, 18487201]; H4C6 [PMID 17698632, 18487201]; H4C8 [PMID 17698632, 18487201]; H4C9 [PMID 17698632, 18487201]; HSPA9 [PMID 18487201, 33751715]; ITPR1 [PMID 18487201, 33751715]; MECP2 [PMID 17698632, 18487201]; MTR [PMID 17477549, 18487201]; PTGS2 [PMID 18487201, 25888188].
AHCY changes the state of PTK2 [PMID 16715183, 18487201, 19343037, 20305681, 21237187, 31885769]; RELA [PMID 18487201, 25888188]; RIPK1 [PMID 18487201, 24224954]; VDAC1 [PMID 18487201, 33751715]; XBP1 [PMID 18487201, 27064126].
AHCY controls consumption of S-adenosyl-L-homocysteine [PMID 2596825, 12590576, 26974671].
AHCY controls production of homocysteine [PMID 18487201].
AHCY has its expression controlled by FGF2 [PMID 37664457]; NAT10 [PMID 35877022].
AHCY has its state changed by AQP7 [PMID 11972053, 32406909]; AQP9 [PMID 11972053, 19341753, 32406909]; AS3MT [PMID 28537708, 32406909]; CTSL [PMID 23968587, 32406909]; GSTO1 [PMID 16930657, 32406909]; OGA; PNP [PMID 12928150, 19248796, 32406909]; SLCO1B1 [PMID 16479312, 32406909].
AHCY is affected by (-)-epigallocatechin 3-gallate [PMID 22079256, 31195006]; 2-palmitoylglycerol [PMID 37199045]; 4,4'-sulfonyldiphenol [PMID 34186270]; Arsenic [PMID 18487201]; Arsenic Trioxide [PMID 22521957]; Lactic Acid [PMID 30851411]; Resveratrol [PMID 22234583]; T-2 toxin [PMID 34581912]; aflatoxin B1 [PMID 27153756]; all-trans-retinoic acid [PMID 33167477]; aristolochic acid A [PMID 33212167]; arsenite(3-) [PMID 32406909]; azoxystrobin [PMID 33512557]; benzo[a]pyrene [PMID 27901495]; benzoates [PMID 29472718]; bisphenol A [PMID 21786754, 22649256, 25181051, 30903817, 34186270, 35999755]; cadmium atom [PMID 33040242]; cadmium dichloride [PMID 24527689]; caffeine [PMID 31195006]; chloropicrin [PMID 26352163, 28476498]; cisplatin [PMID 21424131, 27392435]; copper(II) oxide [PMID 25470785]; doxorubicin [PMID 18510171, 29803840]; enzyme inhibitor [PMID 23301498]; formaldehyde [PMID 23649840].
AHCY is affected by ivermectin [PMID 32959892]; methylmercury chloride [PMID 23179753, 27188386]; paracetamol [PMID 22230336]; picoxystrobin [PMID 33512557]; potassium chromate [PMID 22079256]; pyrimidifen [PMID 33512557]; rotenone [PMID 33512557]; sarin [PMID 19522546]; sodium arsenite [PMID 28589171, 29207610]; thimerosal [PMID 27188386]; valproic acid [PMID 23179753, 27188386].
AHCY is in a complex with G3BP1.